ETS1 (v-ets erythroblastosis virus E26 oncogene homolog 1 (avian))
Signalling relations curated in SPIKE. Organism: Homo sapiens.

Member of: ETS TFs (family)
Upstream: ERK activates (+) ETS1 by phosphorylation [Fahrenholz 2009, PMID 19576207]
Upstream: CDK7 activates (+) ETS1 by phosphorylation [Le May 2010, PMID 20725631] [Drane 2004, PMID 15494306]
Upstream: MIR155 inhibits (-) ETS1. Luciferase activity assay [Romania 2008, PMID 18950466]
Upstream: HIF1A/ARNT regulates (effect not stated) ETS1 by transcription regulation [Oikawa 2001, PMID 11708773]
Upstream: RARA regulates (effect not stated) ETS1 by transcription regulation [Balmer 2005, PMID 16081280]
Upstream: NFE2L2 regulates (effect not stated) ETS1 by transcription regulation [Wilson 2005, PMID 16234432]
Downstream: ETS1 activates (+) proliferation. c-ETS1 transcriptionally up-regulated both cyclin E and CDK2 genes, the master regulators of G(1)/S-phase transition. The process was mediated by kinetic coherence of c-ETS1 expression and its recruitment to both promoters during G(1)/S-phase transition. [Singh 2011, PMID 21515670]
Downstream: ETS1 activates (+) the regulation of ICAM1 by STAT1 by mrna stability, acting on STAT1 [Yockell-Lelievre 2009, PMID 19935876]
Downstream: ETS1 activates (+) MIR126 by transcription regulation [Harris 2010, PMID 20671229]
Downstream: ETS1 activates (+) STAT1 by transcription regulation [Jung 2005, PMID 15996661]
Downstream: ETS1 activates (+) NMI by transcription regulation [Jung 2005, PMID 15996661]
Interacts with: UBE2I (IP) [PMID 16713569]; FOS (IP) [PMID 16189514]; NR3C1 (IP) [PMID 16189514]; POU1F1 [PMID 9032233]; GATA3 (IP) [PMID 16189514]; AR [PMID 17721441]; TDP2 (IP) [PMID 16189514]; DAXX (Y2H) [PMID 10698492, 17145710]; SP100 (IP) [PMID 16189514]; SP1 [PMID 10942775]; ETS2 (IP) [PMID 16189514]; STAT5B [PMID 10815800]; STAT6 [PMID 15199062]; SMAD3 [PMID 11590145]